Possible Homo sapiens genes, matched automatically to the figure's text: ADO, AR, ADA

Caption: The sequential action of ecto-ATPase (CD39) and ecto-5′-nucleotidase (CD73), both of which can be induced by tumor hypoxia, to degrade ATP represents a primary pathway of extracellular adenosine generation in the tumor microenvironment. It is very likely that coordinated expression and activity of CD39/CD73 (increased) and ecto-adenosine deaminase ADA (decreased) which in human cells can be bound to the cell surface by CD26 contribute to the elevated levels of extracellular adenosine during tumor progression. The exact roles of CD39/CD73 on the non-malignant host cells (e.g. Treg) in the tumor microenvironment remain unclear. High concentrations of adenosine suppress antitumor T cell activation, survival and effector function through A2AR engagement. Meanwhile, adenosine may trigger certain adenosine receptors (AR) on cancer cells to promote tumor cell chemotaxis and metastasis. In addition, adenosine can negatively modulate differentiation and function of dendritic cells (DCs), and further inhibit natural killer (NK) cell proliferation and cytolytic function.
Paper: CD73: A novel target for cancer immunotherapy. Bin Zhang. Cancer Res. ;70(16):6407-6411. PMC2922475, Figure 1
Pathway figure: CD73: A novel target for cancer immunotherapy
